RHEA:22700: gibberellin A12 aldehyde + reduced [NADPH--hemoprotein reductase] + O2 = gibberellin A12 + oxidized [NADPH--hemoprotein reductase] + H2O + 2 H(+)

Left side:
- gibberellin A12 aldehyde [gibberellin A12 aldehyde(1−)]: CHEBI:57432; formula C20H27O3, charge -1; SMILES C=C1C[C@]23C[C@H]1CC[C@H]2[C@]1(C)CCC[C@@](C)(C(=O)[O-])[C@H]1[C@@H]3C=O
- reduced [NADPH--hemoprotein reductase]: GENERIC:11964; reactive part FMNH2 (CHEBI:57618)
- O2 [dioxygen]: CHEBI:15379; formula O2, charge 0; SMILES O=O
Right side:
- gibberellin A12 [gibberellin A12(2−)]: CHEBI:58627; formula C20H26O4, charge -2; SMILES C=C1C[C@]23C[C@H]1CC[C@H]2[C@]1(C)CCC[C@@](C)(C(=O)[O-])[C@H]1[C@@H]3C(=O)[O-]
- oxidized [NADPH--hemoprotein reductase]: GENERIC:11965; reactive part FMN (CHEBI:58210)
- H2O [water]: CHEBI:15377; formula H2O, charge 0; SMILES O
- 2 x H(+) [hydron]: CHEBI:15378; formula H, charge 1; SMILES [H+]
Reaction SMILES (left to right): [H][C@]12CC[C@]3([H])[C@](CC1=C)(C2)[C@@H](C=O)[C@@]1([H])[C@@]3(C)CCC[C@@]1(C)C(=O)[O-].CC1=C(C)C=C2C(=C1)NC1=C(NC(=O)NC1=O)N2C[C@H](O)[C@H](O)[C@H](O)COP(=O)([O-])[O-].O=O>>[H][C@@]12CC[C@@H]3C[C@]1(CC3=C)[C@@H](C(=O)[O-])[C@@]1([H])[C@@]2(C)CCC[C@@]1(C)C(=O)[O-].CC1=C(C)C=C2C(=C1)/N=C1/C(=O)[N-]C(=O)N=C1N2C[C@H](O)[C@H](O)[C@H](O)COP(=O)([O-])[O-].[H]O[H].[H+].[H+]
Status: approved, chemically balanced.
Cross-references: MetaCyc RXN1F-161; KEGG R06297
Comment: RHEA:22700 part of RHEA:33219.

Enzymes curated in Swiss-Prot (4 proteins, 3 organisms):
- Arabidopsis thaliana (Mouse-ear cress): KAO1, Ent-kaurenoic acid oxidase 1 (O23051; physiological direction left-to-right; experimental; PMID:11172076); KAO2, Ent-kaurenoic acid oxidase 2 (Q9C5Y2; physiological direction left-to-right; experimental; PMID:11172076)
- Hordeum vulgare (Barley): KAO1, Ent-kaurenoic acid oxidase 1 (Q9AXH9; physiological direction left-to-right; experimental; PMID:11172076)
- Oryza sativa subsp. japonica (Rice): KAO, Ent-kaurenoic acid oxidase (Q5VRM7; physiological direction left-to-right; by similarity)

Literature: PMID:11172076
